Relations of Homo sapiens L-glutamine zwitterion in HumanCyc, through Pathway Commons
These relations were computed from reaction records, so a cited paper may support only one of the underlying steps.

L-glutamine zwitterion is used to produce L-phenylalanine zwitterion.
L-glutamine zwitterion reacts with aldehydo-D-glucose; keto-phenylpyruvate.